PFKP (phosphofructokinase, platelet)
Homo sapiens, PhosphoSitePlus regulatory sites

Protein type: Carbohydrate Metabolism - fructose and mannose; Carbohydrate Metabolism - galactose; Carbohydrate Metabolism - glycolysis and gluconeogenesis; Carbohydrate Metabolism - pentose phosphate pathway; EC 2.7.1.11; KINASE; Kinase, other
UniProt: Q01813

Modified sites with a known effect (2):
- Y64 phosphorylation: VYFIYEGyQGMVDGG | domain PFK | function: molecular association, regulation; intracellular localization; phosphorylation; enzymatic activity, induced | process: carcinogenesis, induced; cell motility, induced; cell growth, induced; transcription, induced; signaling pathway regulation | protein binding: PIK3R1 (induced) | PMID 29677490; 32195176; 36435833
- S386 phosphorylation: AVRLRGRsFAGNLNT | function: molecular association, regulation; protein stabilization; ubiquitination; enzymatic activity, induced; phosphorylation | process: carcinogenesis, induced; autophagy, induced; cell motility, induced; cell growth, induced; transcription, induced | protein binding: SYVN1 (disrupted); ATG4B (induced) | PMID 33588886; 33607258; 36435833
